Left side:
- aculene C: CHEBI:155912; formula C14H18O2, charge 0; SMILES CCC1=CC(=O)[C@]2(C)C1=CC=C(C)C[C@@H]2O
- L-prolyl-[peptidyl-carrier protein]: GENERIC:14109; reactive part O-(S-L-prolylpantetheine-4'-phosphoryl)serine residue betaine (CHEBI:138622)
Right side:
- aculene A [aculene A(1+)]: CHEBI:155914; formula C19H26NO3, charge 1; SMILES CCC1=CC(=O)[C@]2(C)C1=CC=C(C)C[C@@H]2OC(=O)[C@@H]1CCC[NH2+]1
- holo-[peptidyl-carrier protein]: GENERIC:11480; reactive part O-(pantetheine-4'-phosphoryl)-L-serine residue (CHEBI:64479)
Reaction SMILES (left to right): CCC1=CC(=O)[C@]2(C)C1=CC=C(C)C[C@@H]2O.*N[C@@H](COP(=O)([O-])OCC(C)(C)[C@@H](O)C(=O)NCCC(=O)NCCSC(=O)[C@@H]1CCC[NH2+]1)C(*)=O>>CCC1=CC(=O)[C@]2(C)C1=CC=C(C)C[C@@H]2OC(=O)[C@@H]1CCC[NH2+]1.*N[C@@H](COP(=O)([O-])OCC(C)(C)[C@@H](O)C(=O)NCCC(=O)NCCS)C(*)=O
Status: approved, chemically balanced.

Enzymes curated in Swiss-Prot (1 proteins, 1 organisms):
- Aspergillus aculeatus (strain ATCC 16872 / CBS 172.66 / WB 5094): aneE, Thiohydrolase aneE (A0A1L9WUI4; physiological direction left-to-right; experimental; PMID:31618514)

Literature: PMID:31618514

These participants make up RHEA:65108: aculene C + L-prolyl-[peptidyl-carrier protein] = aculene A + holo-[peptidyl-carrier protein]
